Organism: Homo sapiens
Source: DisGeNet, disease

Members (9):
1. ATRX, BCL2L1, CASP3, CBL, CHRM3, GPX4, HSD3B2, INSL3, RXFP2

Category: Abdominal Cryptorchidism